Text mining of the figure suggests these Homo sapiens genes: FUS, PARP1, XRCC1, POLB, LIG3, NEIL1, ATR, ATM, CAT, RAD51, EXO1, BLM, RBM14
Text mining of the figure suggests these Mus musculus genes: Fus, Parp1, Xrcc1, Polb, Lig3, Neil1, Atr, Atm, Cat, Rad51, Pol6, Exo1, Blm, Rbm14

Caption: Summary of hnRNP Functions in DNA repair. Most hnRNP proteins exhibit significant functional overlap across the major SSB and DSB repair pathways in addition to damage-induced signaling cascades mediated by upstream ATM and ATR kinases. Specific functions of each protein are detailed in . MMEJ is an alternative DSB repair pathway important to neuron genome stability (not shown). hnRNP proteins are indicated by dark red text boxes and identified by their named letter (e.g., hnRNP-K is represented by “K”) or initialism. Other repair factors are presented in blue. Created with BioRender.com.
Paper: DNA Double-Strand Breaks as Pathogenic Lesions in Neurological Disorders. Vincent E. Provasek, et al. Int J Mol Sci. 2022 May;23(9):4653. PMC9099445, F1
Pathway figure: DNA Double-Strand Breaks as Pathogenic Lesions in Neurological Disorders
